# tetraspanin-18
KEGG ortholog K17353
Symbol: TSPAN18

Functional classification
KEGG Orthology (KO) > Not Included in Pathway or Brite > Unclassified: signaling and cellular processes > Structural proteins

Genes in model organisms
Homo sapiens (human): TSPAN18
Mus musculus (house mouse): Tspan18
Drosophila melanogaster (fruit fly): Tsp66E
Caenorhabditis elegans (nematode): tsp-11
Rattus norvegicus (rat): Tspan18
Danio rerio (zebrafish): tspan18b, tspan18a

References
Han SY et al. Tsp66E, the Drosophila KAI1 homologue, and Tsp74F function to regulate ovarian follicle cell and wing development by stabilizing integrin localization. FEBS Lett 586:4031-7 (2012) doi:10.1016/j.febslet.2012.09.044
